# PLDEPSILON, phospholipase D epsilon (Arabidopsis thaliana)

Lipid-related gene in the LIPID MAPS Proteome Database (LMP010875). Gene ID 841961. UniProt Q9C888.

Synonyms: F7A10.25; F7A10_25; phospholipase D alpha 4; PLDALPHA4; PLDEPSILON
Alternate names: phospholipase D epsilon
EC Number: 3.1.4.4
Summary: member of C2-PLD. subfamily Represents a phospholipase D (PLD) gene with four exons, hence it is a member of the alpha class. Its amino acid sequence is quite different from other PLDs, therefore it might possess unique structural and/or catalytic properties.
Catalytic Activity: A phosphatidylcholine + H(2)O = choline + a phosphatidate.
Cofactor: Name=Ca(2+); Xref=ChEBI:CHEBI:29108; Evidence={ECO:0000250};
Function: Hydrolyzes glycerol-phospholipids at the terminal phosphodiesteric bond.
Similarity: Belongs to the phospholipase D family. C2-PLD subfamily. {ECO:0000305}.
Similarity: Contains 1 C2 domain. {ECO:0000305}.
Similarity: Contains 2 PLD phosphodiesterase domains. {ECO:0000255 PROSITE-ProRule:PRU00153}.
Subcellular Location: Cytoplasm {ECO:0000250}. Membrane {ECO:0000250}; Peripheral membrane protein {ECO:0000250}.
KEGG pathways: Endocytosis; Ether lipid metabolism; Glycerophospholipid metabolism
Reactome pathways: Synthesis of PG
GO function: calcium ion binding (IEA); N-acylphosphatidylethanolamine-specific phospholipase D activity (IEA); phospholipase D activity (IDA)
GO process: cell division (IMP); cell growth (IMP); cellular response to nitrogen starvation (IMP); cellular response to phosphate starvation (IMP); cellular response to potassium ion starvation (IMP); phosphatidylcholine metabolic process (IEA); phospholipid catabolic process (IDA); positive regulation of nitrogen utilization (IMP); post-embryonic development (IMP); response to osmotic stress (IMP); root development (IMP)
GO component: cytoplasm (IEA); plasma membrane (IDA)
Domains: C2 domain; Phospholipase D family; Phospholipase D, C-terminal; Phospholipase D, plant; Phospholipase D-like domain; Phospholipase D/Transphosphatidylase